Amidosulfuron: biotransformation pathway (enviPath, EAWAG-SOIL)

The metabolism of Amidosulfuron in soil under aerobic conditions was studied in three laboratory metabolism studies using six different soils. In the first study with four different soils (sandy loam, sand, loamy sand, silt loam) two metabolites accounting for > 10 % AR were detected. One of it (“metabolite B”) reached a maximum of 49.6 % AR after 7 days in a loamy sand soil and was identified as HOE 101630, which is formed by demethylation of the parent substance. Another metabolite (“metabolite A”) reached a maximum of 25.8 % AR after 100 days. This metabolite was later identified as HOE 128870, which is formed by hydroxylation from HOE 101630. Three other metabolites (metabolites “C”, “D” and “E”) were detected. With a few exceptions metabolites D and E could not be separated by HPLC analyses. Metabolite C and HOE 101630 could also not be separated at later sampling points during the course of the study. Attempts have been made to estimate single values for these metabolites by extrapolating the proportion of the single metabolites from those sampling points where separation was possible to the later sampling points. Unknown metabolite “C” occurred in maximum amounts of 7.7 % AR (day 14), 4.8 % AR (day 14), 4.3 % AR (day 3) and 6.2 % AR (day 3) in the four soils. Unknown metabolite “D” occurred in maximum amounts of 5.0 % AR (day 28) 8.1 % AR (day 21) and 8.8 % AR (day 70; extrapolated value) in three of the soils, respectively. In one of the soils this extrapolation was not possible for metabolite “D” as no single values at all for this metabolite were available in this soil. But from the data it can be assumed that in this soil the amount of metabolite “D” would be very small. Metabolite E occurred in maximum amounts of 8.6 % AR (day 49), 9.1 % AR (day 21) and 12.1 % AR (day 35; extrapolated value) in three soils, respectively. In the fourth soil no single value was available for this metabolite and thus no extrapolation was possible. From the data it can be assumed that also in this soil the amount of metabolite “E” is in the range of 8-12 %. Metabolite “E” was later identified as ring-hydroxylated amidosulfuron (later assigned as AE 1569309) by comparing chromatograms (relative retention times, HPLC conditions) from the soil study with chromatograms from studies on residues in wheat plants. It is an important fact that both, metabolite AE F128870 and AE 1569309, can not be synthesised and identification is only possible by indirect methods, as no standard solutions are available. Therefore separate studies on fate and behaviour or ecotoxicology are not possible with these metabolites. In the second study with one soil (sandy clay loam) metabolite HOE 101630 reached a maximum of only 5.2 % AR after 14 days. “Metabolite A” (AE F128870) reached a maximum of 16.6 % AR after 70 days. All other not identified metabolites accounted for not more than 2.1 % AR. In the third study with one soil (loamy sand) metabolite HOE 101630 reached a maximum of 8.4 % AR after 7 days, and two not identified metabolites “U2” and “U4” reached maxima of 38.6 % AR after 56 days and 10.8 % AR after 41 days, respectively. Due to its retention time metabolite “U2” was proposed by the notifier to be AE F128870. Comparing chromatograms and relative retention times metabolite U4 was found to be identical with metabolite “E” of the first study and thus can be identified as metabolite AE 1569309. One identified minor metabolite (AE F094206) reached a maximum of 1.5 % AR. Under aerobic conditions the formation of CO2 was in the range of 3 to 47% after 91-100 days. Not extractable radioactivity amounted for up to 16 - 59% after 91-100 days.